Automatic matches of the figure's words to Homo sapiens gene names (unchecked): BAK1, BIN2

Caption: Freezing-induced changes in gene expression levels in the BR signaling network revealed by N vs. C comparisons. (A) Gene expression pattern in the BR signaling pathway. (B) Heat map of DEGs involved with BRs.
Paper: Transcriptome Analysis Reveals Brassinolide Signaling Pathway Control of Foxtail Millet Seedling Starch and Sucrose Metabolism under Freezing Stress, with Implications for Growth and Development. Xiatong Zhao, et al. Int J Mol Sci. 2023 Jul;24(14):11590. PMC10380969, F8
Pathway figure: Transcriptome Analysis Reveals Brassinolide Signaling Pathway Control of Foxtail Millet Seedling Starch and Sucrose Metabolism under Freezing Stress, with Implications for Growth and Development
